Weak, Procuticle protection leads to Decrease, New cuticle secretion
Key event relationship 2757, AOP-Wiki
Upstream event: Weak, Procuticle protection
Downstream event: Decrease, New cuticle secretion

Part of:
- Knickkopf leading to mortality (AOP 467)